Organism: Homo sapiens

Regulation collected from pathway and interaction resources:
- AR (Androgen receptor) regulates transcription of [this gene product] [HTRIdb; PMID 20610535]
- E2F4 (Transcription factor E2F4) regulates transcription of [this gene product] [HTRIdb; PMID 17531812]
- FOXP3 (Forkhead box protein P3) regulates transcription of [this gene product] [HTRIdb; PMID 20554955]
- TP53 (Cellular tumor antigen p53) induces transcription of [this gene product] [HTRI, HTRIdb, DoRothEA confidence D; PMID 16980608]

Intercellular roles and location: intracellular, transmembrane

Target: GPR89B
Identifier: P0CG08
Protein name: Golgi pH regulator B